# INSR
Organism: Homo sapiens
Protein name: Insulin receptor

Receptors in cell-cell communication lists:
- ADRB2 (Beta-2 adrenergic receptor): listed by Cellinker (via LIANA)